Reactions and enzymes of one metabolic pathway
- germacrene-A synthase (EC 4.2.3.23); aristolochene synthase (EC 4.2.3.9): (2E,6E)-farnesyl diphosphate = (+)-(R)-gemacrene A + diphosphate
   note: natural substrates
   ids: KEGG R07649; MetaCyc RXN-11527; SABIO-RK 15408; BRENDA BR50766,BS378383
- no enzyme assigned: (+)-germacrene A = delta-guaiene
   note: natural substrates
   ids: MetaCyc RXN-11909
Gene names in square brackets are Swiss-Prot proteins with that EC number.

Pathway: delta-guaiene biosynthesis (MetaCyc pathway; reactions matched in BKMS-react)